PTCHD3P2 (Homo sapiens): relations recorded in Comparative Toxicogenomics Database

PTCHD3P2 is affected by S-(1,2-dichlorovinyl)-L-cysteine [PMID 35811015].